Tetrahydrofolate interconversion in Vibrio atlanticus (strain LGP32) (Vibrio splendidus (strain Mel32))

Class: One-carbon metabolism

Member: Formate--tetrahydrofolate ligase, gene fhs (VS_II0809), UniProt B7VSJ2, EC 6.3.4.3
  (6S)-5,6,7,8-tetrahydrofolate + formate + ATP = (6R)-10-formyltetrahydrofolate + ADP + phosphate [RHEA:20221]
  Evidence for the pathway: by sequence model
Member: Bifunctional protein FolD, gene folD (VS_0889), UniProt B7VL71, EC 1.5.1.5, 3.5.4.9
  (6R)-5,10-methylene-5,6,7,8-tetrahydrofolate + NADP(+) = (6R)-5,10-methenyltetrahydrofolate + NADPH [RHEA:22812]
  (6R)-5,10-methenyltetrahydrofolate + H2O = (6R)-10-formyltetrahydrofolate + H(+) [RHEA:23700]
  Function: Catalyzes the oxidation of 5,10-methylenetetrahydrofolate to 5,10-methenyltetrahydrofolate and then the hydrolysis of 5,10-methenyltetrahydrofolate to 10-formyltetrahydrofolate.
  Evidence for the pathway: by sequence model
